MNXR106172: Resistance-Nodulation-Cell Division (RND)

Reaction: hydrogencarbonate (MNXM1094693) [side 1] + Glutathionyl-leuc4 (MNXM162246) [side 1] + prostaglandin D1 (MNXM740252) [side 2] = hydrogencarbonate (MNXM1094693) [side 2] + Glutathionyl-leuc4 (MNXM162246) [side 2] + prostaglandin D1 (MNXM740252) [side 1]
Mass and charge balanced. Transport between compartments.
EC numbers: 2.A.60.1.5

The same reaction in each source database:
- BiGG r2275 (Resistance-Nodulation-Cell Division (RND)): Bicarbonate [extracellular] + Glutathionyl-leuc4 [extracellular] + Prostaglandin-d1 [cytosol] = Bicarbonate [cytosol] + Glutathionyl-leuc4 [cytosol] + Prostaglandin-d1 [extracellular]
